IMS1 complex. (INTS3-MISE hSSB1 (IMS1) complex.)
Signalling relations curated in SPIKE. Organism: Homo sapiens.
J. Cell Biol. Vol. 187 No. 1 25-32

Complex with members: INTS3, NABP2, INIP